A working model for altered BMP signaling in FOP
Inherited human diseases of heterotopic bone formation. Eileen M. Shore, et al. Nat Rev Rheumatol. ;6(9):518-527. PMC3551620, F4

A working model for altered BMP signaling in FOP. The ACVR1 mutation that is present in the vast majority of patients with FOP is an activating mutation that can stimulate signaling, at least in part in the absence of BMP, but this activity might only be moderately ‘on’ under basal in vivo conditions, effectively raising the BMP pathway activation set-point and reducing the amount of additional activation that is needed to stimulate endochondral ossification. Triggering events, such as tissue injury and associated changes in the tissue microenvironment, enhance signaling and overcome the reduced amount of ‘activation energy’ that is needed to stimulate cartilage and bone cell differentiation; these events might induce a stronger response of longer duration than is normal, owing to the mechanism of mutant receptor activation or an impaired negative feedback response, or both. In normal, non-FOP tissues, the set point is sufficiently low such that the equivalent activation of BMP signaling does not have sufficient activation energy to overcome the threshold that leads to cartilage and bone formation, and normal tissue repair occurs, for example, in response to injury. Abbreviation: ACVR1, activin receptor type-1; BMP, bone morphogenetic protein; FOP, fibrodysplasia ossificans progressiva.
